Drug: Colextran (INN)
KEGG drug D07744
Also called: Detaxtran

Efficacy:
- Antihyperlipidemic, Bile acid sequestrant

Targets:
- Bile acid

Class:
- Hypolipidemic agent
- DG01946  Hypolipidemic agent
- DG01945  Bile acid sequestrant

Classification:
- Anatomical Therapeutic Chemical (ATC) classification > C CARDIOVASCULAR SYSTEM > C10 LIPID MODIFYING AGENTS > C10A LIPID MODIFYING AGENTS, PLAIN > C10AC Bile acid sequestrants > C10AC03 Colextran
- Drug groups > Hypolipidemic agent > DG01946  Hypolipidemic agent > DG01945  Bile acid sequestrant > DG00360  Colextran

Comment:
- ATC code: C10AC03
- Chemical structure group: DG00360

Cross-references:
- CAS: 9015-73-0
- PubChem: 51092038
